Diglucosyl-diacylglycerol biosynthesis in Staphylococcus haemolyticus (strain JCSC1435)

Class: Glycolipid metabolism

Member: UTP--glucose-1-phosphate uridylyltransferase, gene gtaB (SH0579), UniProt Q4L8Y7, EC 2.7.7.9
  alpha-D-glucose 1-phosphate + UTP + H(+) = UDP-alpha-D-glucose + diphosphate [RHEA:19889]
  Function: Catalyzes the formation of UDP-glucose from glucose-1-phosphate and UTP. This is an intermediate step in the biosynthesis of diglucosyl-diacylglycerol (Glc2-DAG), i.e. a glycolipid found in the membrane, which is also used as a membrane anchor for lipoteichoic acid (LTA) (By similarity).
Member: Phosphoglucomutase, gene pgcA (SH0301), UniProt Q4L9R5, EC 5.4.2.2
  alpha-D-glucose 1-phosphate = alpha-D-glucose 6-phosphate [RHEA:23536]
  Cofactors: Mg(2+)
  Function: Catalyzes the interconversion between glucose-6-phosphate and alpha-glucose-1-phosphate. This is the first step in the biosynthesis of diglucosyl-diacylglycerol (Glc2-DAG), i.e. a glycolipid found in the membrane, which is also used as a membrane anchor for lipoteichoic acid (LTA) (By similarity).
Member: Processive diacylglycerol beta-glucosyltransferase, gene ugtP (SH1942), UniProt Q4L524, EC 2.4.1.315
  a 1,2-diacyl-3-O-(beta-D-glucopyranosyl)-sn-glycerol + UDP-alpha-D-glucose = a 1,2-diacyl-3-O-(beta-D-Glc-(1->6)-beta-D-Glc)-sn-glycerol + UDP + H(+) [RHEA:39031]
  a 1,2-diacyl-sn-glycerol + UDP-alpha-D-glucose = a 1,2-diacyl-3-O-(beta-D-glucopyranosyl)-sn-glycerol + UDP + H(+) [RHEA:17285]
  Location: Cell membrane
  Function: Processive glucosyltransferase involved in the biosynthesis of both the bilayer- and non-bilayer-forming membrane glucolipids. Is able to successively transfer two glucosyl residues to diacylglycerol (DAG), thereby catalyzing the formation of beta-monoglucosyl-DAG (3-O-(beta-D-glucopyranosyl)-1,2-diacyl-sn-glycerol) and beta-diglucosyl-DAG (3-O-(beta-D-glucopyranosyl-beta-(1->6)-D-glucopyranosyl)-1,2-diacyl-sn-glycerol). Beta-diglucosyl-DAG is the predominant glycolipid found in Bacillales and is also used as a membrane anchor for lipoteichoic acid (LTA).
  Evidence for the pathway: by sequence model
